benzene degradation III (anaerobic)

Organisms with evidence: not recorded in this copy
Source: MetaCyc

Reactions in order:
1. benzene + CO2 => benzoate + H+ (EC 4.1.1.-; RXN-23214)
   enzyme: benzene carboxylase, gene not recorded

Identifier: PWY-8376
Pathway class: Benzene Degradation
Expected taxonomic range: Archaea; Bacteria
